Reaction: ATP(4-) (CHEBI:30616) + water (CHEBI:15377) + L-glutamine zwitterion (CHEBI:58359) + 5'-xanthylate(2-) (CHEBI:57464) => adenosine 5'-monophosphate(2-) (CHEBI:456215) + guanosine 5'-monophosphate(2-) (CHEBI:58115) + diphosphate(3-) (CHEBI:33019) + L-glutamate(1-) (CHEBI:29985) + 2 hydron (CHEBI:15378)

Mechanism proposal 1 (rating 3 of 3): The beta-phosphate deprotonates the XMP substrate, which then initiates a nucleophilic attack on the alpha-phosphate of ATP, eliminating pyrophosphate aided by Asp239 and Lys381. His181 deprotonates Cys86, activating it for a nucleophilic attack upon L-glutamine, forming an enzyme-substrate covalent bond. The negative charge is stabilised, by an oxyanion hole involving Tyr87 and Gly59. The tetrahedral intermediate collapses, liberating ammonia, which deprotonates His181 and then passes to the other catalytic domain. Ammonia is deprotonated by the phosphate of the intermediate, activating it for a nucleophilic attack on the intermediate, which liberates AMP and the GMP product. In the glutamine site His181 deprotonates a water molecule, which initiates a nucleophilic attack on the Cys-bound intermediate. The tetrahedral intermediate collapses, liberating Cys86, which deprotonates His181, and the glutamate product.
Step 1. The beta-phosphate deprotonates the XMP substrate, which then initiates a nucleophilic attack on the alpha-phosphate of ATP, eliminating pyrophosphate.
Step 2. His181 deprotonates Cys86, activating it for a nucleophilic attack upon L-glutamine, forming an enzyme-substrate covalent bond.
Step 3. The tetrahedral intermediate collapses, liberating ammonia, which deprotonates His181 and then passes to the other catalytic domain. The ammonia produced is transferred from the glutaminase domain to the ATP pyrophosphatase domain. However, the glutaminase and ATP pyrophosphatase domain are approximately 30 Angstroms apart, and it is not yet entirely clear how the liberated ammonia is transported from the glutaminase to the ATP pyrophosphatase domain. It has been suggested that the most likely route is by channelling through the protein in a manner analogous to the classical channelling of common metabolites between sequential enzyme pairs [PMID:9575335]. However, a hinging movement between the two domains has also been suggested [PMID:8548458].
Step 4. Ammonia is deprotonated by the phosphate of the intermediate, activating it for a nucleophilic attack on the intermediate, which liberates AMP and the GMP product.
Step 5. His181 deprotonates a water molecule, which initiates a nucleophilic attack on the Cys-bound intermediate.
Step 6. The tetrahedral intermediate collapses, liberating Cys86, which deprotonates His181, and the glutamate product.
Chemical components: bimolecular nucleophilic addition, enzyme-substrate complex formation, intermediate terminated, overall product formed, bimolecular nucleophilic substitution, native state of enzyme regenerated, enzyme-substrate complex cleavage, unimolecular elimination by the conjugate base, intermediate collapse, deamination, dephosphorylation, overall reactant used, intermediate formation, proton transfer
References: (PMID:8548458); (PMID:9575335); (PMID:26592566)

Catalytic residues:
- His181 (His181 in PDB 1gpm chain A, CATH 3.40.50.880): hydrogen bond acceptor, hydrogen bond donor, proton acceptor, proton donor
- Lys381 (Lys381 in PDB 1gpm chain A, CATH 3.40.50.620): electrostatic stabiliser, hydrogen bond donor
- Cys86 (Cys86 in PDB 1gpm chain A, CATH 3.40.50.880): covalently attached, hydrogen bond acceptor, hydrogen bond donor, nucleofuge, nucleophile, proton acceptor, proton donor
- Tyr87 (Tyr87 in PDB 1gpm chain A, CATH 3.40.50.880), main-N: electrostatic stabiliser, hydrogen bond donor
- Glu183 (Glu183 in PDB 1gpm chain A, CATH 3.40.50.880): hydrogen bond acceptor, increase acidity, increase basicity
- Asp239 (Asp239 in PDB 1gpm chain A, CATH 3.40.50.620): electrostatic stabiliser, hydrogen bond acceptor, metal ligand, steric role
- Gly59 (Gly59 in PDB 1gpm chain A, CATH 3.40.50.880), main-N: electrostatic stabiliser, hydrogen bond donor

The enzyme is GMP synthase (glutamine-hydrolysing) (EC 6.3.5.2), M-CSA entry 234. Reference protein: guaA (P04079) of Escherichia coli (strain K12).
The Class I glutamine amidotransferase an example of a single enzymatic reaction being catalysed by two modules, each responsible for a distinct component of the reaction. It catalyses the amination of the nucleotide precursor xanthosine 5'-monophosphate to form GMP in the de novo purine biosynthesis pathway. The amidotransferase domain is found in related enzymes of the purine, pyrimidine, tryptophan, arginine, histidine and folic acid pathways. This domain includes a conserved Cys-His-Glu triad, responsible for the abstraction of the amide nitrogen from glutamine. Despite the apparent catalytic readiness of the GMP synthetase active site, the Class I aminotransferase domain is actually a very poor glutaminase in the absence of the substrates XMP and ATP, which is consistent with the biological role of this enzyme, in which the hydrolysis of glutamine is tightly couple with the formation of GMP. The synthetase domain catalyses the addition of ammonia to an acceptor substrate. They are designed to work in concert to ensure efficient coupling of catalytic functions, it is suggested that a flexible hinge exists to bring the two sites together for concerted ammonia transfer.
